Kinetic measurements of one enzymatic reaction
Arabidopsis thaliana: With NAD(+) or NADP(+) as acceptor (EC 1.1.1), AKR4C8 (O80944). Source: Characterization of two novel aldo-keto reductases from Arabidopsis: expression patterns, broad substrate specificity, and an open active-site structure suggest a role in toxicant metabolism following stress (PMID 19616008).
  - forward direction; rate law Michaelis-Menten; recombinant; pH 7, 25 °C; kcat 2.067 ± 0.1167 s^-1, kcat/Km(Glyoxal) 1300 M^-1 s^-1, concentration(NADPH) 0.00015 M, Km(Glyoxal) 0.0016 ± 0.0003 M
Arabidopsis thaliana: With NAD(+) or NADP(+) as acceptor (EC 1.1.1), AKR4C9 (Q0PGJ6). Source: Characterization of two novel aldo-keto reductases from Arabidopsis: expression patterns, broad substrate specificity, and an open active-site structure suggest a role in toxicant metabolism following stress (PMID 19616008).
  - forward direction; rate law Michaelis-Menten; recombinant; pH 7, 25 °C; concentration(NADPH) 0.00015 M, kcat/Km(Glyoxal) 950 M^-1 s^-1, kcat 9.683 ± 0.9167 s^-1, Km(Glyoxal) 1.02e-05 ± 1.9e-06 M
Aspergillus niger: methylglyoxal reductase (NADPH-dependent) (EC 1.1.1.283). Source: Metabolism of 2-oxoaldehyde in mold. Purification and characterization of two methylglyoxal reductases from Aspergillus niger (PMID 3276516).
  - forward direction; pH 7.5, 25 °C; Km(Glyoxal) 0.01 M, concentration(NADPH) 0.00012 M
Cryptococcus flavus: aldehyde reductase (EC 1.1.1.21).
  - forward direction; rate law Michaelis-Menten; recombinant; pH 7, 25 °C; kcat/Km(Glyoxal) 810 M^-1 s^-1, Km(Glyoxal) 0.021 M, kcat 17.5 s^-1, concentration(NADPH) 0.00022 M
Trichoderma reesei: glycerol 2-dehydrogenase (NADP+) (EC 1.1.1.156), gld2 (Q0GYU4). Source: Enzymes for the NADPH-dependent reduction of dihydroxyacetone and D-glyceraldehyde and L-glyceraldehyde in the mould Hypocrea jecorina (PMID 16930134).
  - forward direction; recombinant; pH 7, 30 °C; Vmax 0.00026 mol s^-1 g^-1, kcat 9.2 s^-1, Km(Glyoxal) 0.03 M, Vmax/Km(Glyoxal) 3.1e+05 M^-1 s^-1, concentration(NADPH) 0.0004 M
Trichoderma reesei: glycerol dehydrogenase (NADP+) (EC 1.1.1.72), gld1 (Q0GYU5). Source: Enzymes for the NADPH-dependent reduction of dihydroxyacetone and D-glyceraldehyde and L-glyceraldehyde in the mould Hypocrea jecorina (PMID 16930134).
  - forward direction; recombinant; pH 7, 30 °C; Vmax/Km(Glyoxal) 5.8e+06 M^-1 s^-1, Km(Glyoxal) 0.0024 M, concentration(NADPH) 0.0004 M, Vmax 0.000375 mol s^-1 g^-1, kcat 14 s^-1

Reaction: H+ + NADPH + Glyoxal <-> NADP+ + Glycolaldehyde (SABIO-RK)
MetaNetX Reaction: MNXR129355